Reaction class: C1b-C1c:*-O1a:C1a+C1y-C1a+C1y; C1y-C1z:*-O1a:C1a+C1y+C2x-C1a+C1y+C2x
KEGG reaction class RC03213 (atom-type changes at the reaction centre, the different atoms and the matched atoms)

Substrate-product pairs:
10-Deoxymethymycin / Novamethymycin
Narbomycin / Novapikromycin

Reactions:
Narbomycin + 4 Reduced ferredoxin + 4 H+ + 2 Oxygen <=> Novapikromycin + 4 Oxidized ferredoxin + 2 H2O (R10627)
10-Deoxymethymycin + 4 Reduced ferredoxin + 4 H+ + 2 Oxygen <=> Novamethymycin + 4 Oxidized ferredoxin + 2 H2O (R10628)

Pathways:
Biosynthesis of 12-, 14- and 16-membered macrolides (rn00522)
Biosynthesis of secondary metabolites (rn01110)

Orthologs:
pikromycin synthase [EC:1.14.15.33] (K16006)
